Reaction: NADH + H+ + Oxidized thioredoxin <-> NAD+ + Reduced thioredoxin (SABIO-RK)

Solanum lycopersicum: thioredoxin-disulfide reductase (EC 1.8.1.9). Source: Isolation and characterization of thioredoxin and NADPH- dependent thioredoxin reductase from tomato (Solanum lycopersicum) (PMID 22027005).
  - Oxidized thioredoxin + H+ + NADH => Reduced thioredoxin + NAD+; tissue leaf; cofactor FAD; rate law Michaelis-Menten; recombinant; kcat/Km(NADH) 600 M^-1 s^-1, kcat 0.06 s^-1, Km(NADH) 0.0001 M, concentration(unknown compound) 1e-07 M, concentration(Oxidized thioredoxin) 6e-06 M